MNXR194104: oxazoline dehydrogenase

Reaction: (1S,4R)-2-(C-substituted-aminomethyl)-4-acyl-2-thiazoline-[protein] (MNXM1134983) + O2 (MNXM735438) = (S)-2-(C-substituted-aminomethyl)-4-acyl-1,3-thiazole-[protein] (MNXM1134984) + H2O2 (MNXM732620)
Not balanced or not checked.
Compounds:
- (1S,4R)-2-(C-substituted-aminomethyl)-4-acyl-2-thiazoline-[protein] (MNXM1134983; rheaG:16320)
- O2 (MNXM735438; chebi:15379), O2, charge 0, SMILES O=O
- (S)-2-(C-substituted-aminomethyl)-4-acyl-1,3-thiazole-[protein] (MNXM1134984; rheaG:16321)
- H2O2 (MNXM732620; chebi:16240), H2O2, charge 0, SMILES [H]OO[H]
EC numbers: 1.3.3.16 (oxazoline dehydrogenase)

The same reaction in each source database:
- Rhea 63356: (1S,4R)-2-(C-substituted-aminomethyl)-4-acyl-2-thiazoline-[protein] + O2 = (S)-2-(C-substituted-aminomethyl)-4-acyl-1,3-thiazole-[protein] + H2O2
